Organism: Pseudomonas aeruginosa PAO1
Location: Cytoplasmic
General function: carbon utilization, 4-hydroxyphenylacetate metabolic process, cellular catabolic process, metabolic process, oxidation-reduction process, phenylacetate catabolic process
Specific function: oxidoreductase activity, acting on paired donors, with incorporation or reduction of molecular oxygen, reduced flavin or flavoprotein as one donor, and incorporation of one atom of oxygen, flavin adenine dinucleotide binding, acyl-CoA dehydrogenase activity, oxidoreductase activity, acting on the CH-CH group of donors

Gene Ontology:
Function: oxidoreductase activity, acting on paired donors, with incorporation or reduction of molecular oxygen, reduced flavin or flavoprotein as one donor, and incorporation of one atom of oxygen; flavin adenine dinucleotide binding; acyl-CoA dehydrogenase activity; oxidoreductase activity, acting on the CH-CH group of donors
Process: carbon utilization; 4-hydroxyphenylacetate metabolic process; cellular catabolic process; metabolic process; oxidation-reduction process; phenylacetate catabolic process

Protein: 4-hydroxyphenylacetate 3-monooxygenase large chain p-hydroxyphenylacetate 3-hydroxylase (hpaA, PA4091)